Curated chemical-gene interactions, Comparative Toxicogenomics Database
Organism: Homo sapiens

The compound results in decreased activity of protein:
- CYP1A2, CYP2C19, CYP3A4 (PMID 16022579)

Effects on cell and tissue processes:
- the compound results in increased negative regulation of cell population proliferation, in Placenta, Cell Line, Tumor (PMID 29223574)
- [Carbamazepine results in increased xenobiotic metabolic process] which results in increased metabolism of the compound, in Liver, Cell Line, Tumor (PMID 35597399)
- [Omeprazole results in increased xenobiotic metabolic process] which results in increased metabolism of the compound, in Liver, Cell Line, Tumor (PMID 35597399)
- [Phenobarbital results in increased xenobiotic metabolic process] which results in increased metabolism of the compound, in Liver, Cell Line, Tumor (PMID 35597399)
- [Phenytoin results in increased xenobiotic metabolic process] which results in increased metabolism of the compound, in Liver, Cell Line, Tumor (PMID 35597399)
- [Rifampin results in increased xenobiotic metabolic process] which results in increased metabolism of the compound, in Liver, Cell Line, Tumor (PMID 35597399)

Compound: stiripentol (MeSH C021092)
